# Myrf (myelin regulatory factor)

Organism: Rattus norvegicus
Source: PhosphoSitePlus regulatory sites

Modified sites with a known effect (1):
- K276 sumoylation: QILNGMIkQEPGTVT | process: transcription, inhibited | PMID 30166609

Protein type: DNA-binding; Membrane protein, integral
UniProt: D4A352
